Drug: Rolitetracycline (JAN/USAN/INN)
KEGG drug D02282
Also called: Synterin (TN)

Properties:
  Formula: C27H33N3O8
  Exact mass: 527.2268
  Mol weight: 527.57

Efficacy:
  Antibacterial, Protein biosynthesis inhibitor

Targets:
  30S ribosomal subunit

Pathways of the targets:
  Ribosome (ko03010)

Class:
  Antibacterial
  DG01197  Tetracycline antibiotic

Classification:
  Anatomical Therapeutic Chemical (ATC) classification > J ANTIINFECTIVES FOR SYSTEMIC USE > J01 ANTIBACTERIALS FOR SYSTEMIC USE > J01A TETRACYCLINES > J01AA Tetracyclines > J01AA09 Rolitetracycline
  Drug groups > Antibacterial > DG01197  Tetracycline antibiotic > DG00515  Rolitetracycline
  Antimicrobials > Antibacterials > Protein biosynthesis inhibitor > Tetracycline

Comment:
  ATC code: J01AA09
  Chemical structure group: DG00515

Cross-references:
  CAS: 751-97-3
  PubChem: 7849341
  LigandBox: D02282
  NIKKAJI: J4.526H
